1-O-octadecyl-sn-glycero-3-phosphocholine + acetyl-CoA = 1-O-octadecyl-2-acetyl-sn-glycero-3-phosphocholine + CoA
Rhea reaction RHEA:37699

Left side:
- 1-O-octadecyl-sn-glycero-3-phosphocholine: CHEBI:75216; formula C26H56NO6P, charge 0; SMILES CCCCCCCCCCCCCCCCCCOC[C@@H](O)COP(=O)([O-])OCC[N+](C)(C)C
- acetyl-CoA [acetyl-CoA(4−)]: CHEBI:57288; formula C23H34N7O17P3S, charge -4; SMILES CC(=O)SCCNC(=O)CCNC(=O)[C@H](O)C(C)(C)COP(=O)([O-])OP(=O)([O-])OC[C@H]1O[C@@H](n2cnc3c(N)ncnc32)[C@H](O)[C@@H]1OP(=O)([O-])[O-]
Right side:
- 1-O-octadecyl-2-acetyl-sn-glycero-3-phosphocholine [2-O-acetyl-1-O-octadecyl-sn-glycero-3-phosphocholine]: CHEBI:52450; formula C28H58NO7P, charge 0; SMILES CCCCCCCCCCCCCCCCCCOC[C@H](COP(=O)([O-])OCC[N+](C)(C)C)OC(C)=O
- CoA [coenzyme A(4−)]: CHEBI:57287; formula C21H32N7O16P3S, charge -4; SMILES CC(C)(COP(=O)([O-])OP(=O)([O-])OC[C@H]1O[C@@H](n2cnc3c(N)ncnc32)[C@H](O)[C@@H]1OP(=O)([O-])[O-])[C@@H](O)C(=O)NCCC(=O)NCCS
Reaction SMILES (left to right): CCCCCCCCCCCCCCCCCCOC[C@@H](O)COP(=O)([O-])OCC[N+](C)(C)C.CC(=O)SCCNC(=O)CCNC(=O)[C@H](O)C(C)(C)COP(=O)([O-])OP(=O)([O-])OC[C@H]1O[C@@H](N2C=NC3=C2N=CN=C3N)[C@H](O)[C@@H]1OP(=O)([O-])[O-]>>CCCCCCCCCCCCCCCCCCOC[C@H](COP(=O)([O-])OCC[N+](C)(C)C)OC(C)=O.CC(C)(COP(=O)([O-])OP(=O)([O-])OC[C@H]1O[C@@H](N2C=NC3=C2N=CN=C3N)[C@H](O)[C@@H]1OP(=O)([O-])[O-])[C@@H](O)C(=O)NCCC(=O)NCCS
Status: approved, chemically balanced.
Gene Ontology function: GO:0047192 1-alkylglycerophosphocholine O-acetyltransferase activity
Specific form of: a 1-O-alkyl-sn-glycero-3-phosphocholine + acetyl-CoA = a 1-O-alkyl-2-acetyl-sn-glycero-3-phosphocholine + CoA (RHEA:18461)

Enzymes curated in Swiss-Prot (4 proteins, 4 organisms):
- Mus musculus (Mouse): Lpcat2, Lysophosphatidylcholine acyltransferase 2 (Q8BYI6; physiological direction left-to-right; experimental; PMID:17182612)
- Danio rerio (Zebrafish) (Brachydanio rerio): lpcat2, Lysophosphatidylcholine acyltransferase 2 (Q502J0; physiological direction left-to-right; by similarity)
- Homo sapiens (Human): LPCAT2, Lysophosphatidylcholine acyltransferase 2 (Q7L5N7; physiological direction left-to-right; by similarity)
- Rattus norvegicus (Rat): Lpcat2, Lysophosphatidylcholine acyltransferase 2 (P0C1Q3; physiological direction left-to-right; by similarity)

Literature: PMID:17182612
